MNXR142782: DM photon450

Reaction: Photon (417 to 472 nm, indigo/blue) [side 1] = Photon (417 to 472 nm, indigo/blue) [side 2]
Mass and charge balanced. Transport between compartments.
Compounds:
- Photon (417 to 472 nm, indigo/blue) (MNXM145796; biggM:photon450)

The same reaction in each source database:
- BiGG DM_photon450_h (DM photon450): Photon (417 to 472 nm, indigo/blue) [model boundary] = Photon (417 to 472 nm, indigo/blue) [chloroplast]
- BiGG EX_photon450_e (Modeling: exchange reaction, photon absorption (440nm-460nm)): Photon (417 to 472 nm, indigo/blue) [model boundary] = Photon (417 to 472 nm, indigo/blue) [extracellular]
